Pathway figure: Possible model of cellular functions of bifunctional Prdx6 with peroxidase and PLA2 activities
Paper: Phospholipase A2 of peroxiredoxin 6 has a critical role in tumor necrosis factor-induced apoptosis. S Y Kim, et al. Cell Death Differ. 2011 Oct;18(10):1573-1583. PMC3172113, F8
Automatic matches of the figure's words to Homo sapiens gene names (unchecked): CASP2, CASP9, CASP5, PRDX6, CASP1, CASP14, CASP8, CASP4, CASP3, CASP10, IL18, CASP6, CASP12, CASP7

Caption: A possible model of cellular functions of bifunctional Prdx6 with peroxidase and PLA2 activities. The peroxidase of Prdx6 acts to eliminate the increased intracellular H2O2 induced by a variety of stimuli and thereby has a key role in the protection against cellular damages in oxidative stress, as shown in the current work and many previous reports. Other cellular functions of the PLA2 activity of Prdx6 may be involved in the TNF-induced apoptosis and the proinflammatory response. PLA2 induces the release of AA, which is involved in the inflammatory response by its metabolic mediator or in apoptosis linked with a caspase-dependent pathway. In addition, PLA2 induces the activation of IL-1β-converting enzyme and caspase-1, and in turn regulates the production of IL-β. IL-1β as a potential proinflammatory cytokine is involved in the inflammatory response
